Sgsm1 (MGI:MGI:107320)
Organism: Mus musculus
Type: Gene Ontology causal activity model

Annotated activities:
- Sgsm1 acts causally upstream of or within positive regulation of transcription by RNA polymerase II (input Nr4a2) [direct assay: PMID 18784308]
- Sgsm1 has protein binding; input Nr4a2 [physical interaction: PMID 18784308]